PUDP (Homo sapiens): relations recorded in Comparative Toxicogenomics Database

PUDP is affected by (-)-epigallocatechin 3-gallate [PMID 22079256]; 2-palmitoylglycerol [PMID 37199045]; N(alpha)-methyl-L-tryptophan [PMID 31054353]; aflatoxin B1 [PMID 27153756]; benzo[a]pyrene diol epoxide I [PMID 19150397, 20382639]; benzo[e]pyrene [PMID 30157460]; bisphenol A [PMID 31601247]; cobalt dichloride [PMID 19320972]; copper(II) sulfate [PMID 19549813]; cyclosporin A [PMID 20106945, 25562108]; fulvestrant [PMID 31601247]; ivermectin [PMID 32959892]; menadione [PMID 20044591]; methapyrilene [PMID 30157460]; methyl methanesulfonate [PMID 23649840]; methylarsonous acid [PMID 24625837]; methylmercury chloride [PMID 28001369]; nickel atom [PMID 24768652, 25583101]; potassium chromate [PMID 22079256]; temozolomide [PMID 31758290]; urethane [PMID 28818685]; valproic acid [PMID 25979313].